# MMP9
Organism: Homo sapiens
Modification: cleavage
Protein name: Matrix metalloproteinase-9

Substrates and sites (the sources may list a subunit or partner of the modifying enzyme):
- A2M: Gly702 [SIGNOR; PMID 9344465]; Arg719 [SIGNOR; PMID 9344465]
- CXCL5: Ala41 [HPRD; PMID 10095777, 12950257]; Val43 [HPRD; PMID 10095777, 12950257]; Leu44 [HPRD; PMID 10095777]
- HAPLN1: His31 [SIGNOR; PMID 7694569]
- KISS1: Gly118 [HPRD; PMID 12879005]
- PZP: Leu778 [SIGNOR; PMID 9344465]